# High mobility group nucleosome-binding domain-containing protein 3 (gene HMGN3, UniProt Q15651, HMDBP13582); also called Thyroid receptor-interacting protein 7, TR-interacting protein 7, TRIP-7

Organism: Homo sapiens
Specific function: Binds to nucleosomes, regulating chromatin structure and consequently, chromatin-dependent processes such as transcription, DNA replication and DNA repair. Affects both insulin and glucagon levels and modulates the expression of pancreatic genes involved in insulin secretion. Regulates the expression of the glucose transporter SLC2A2 by binding specifically to its promoter region and recruiting PDX1 and additional transcription factors. Regulates the expression of SLC6A9, a glycine transporter which regulates the glycine concentration in synaptic junctions in the central nervous system, by binding to its transcription start site. May play a role in ocular development and astrocyte function (By similarity).
Domains: HMG14_17 (PF01101)

## Associated metabolites
Glucagon

## Gene Ontology
Biological process: positive regulation of transcription from RNA polymerase II promoter; chromatin organization; regulation of insulin secretion involved in cellular response to glucose stimulus
Cellular component: cytosol; nucleoplasm; chromatin; nucleus
Molecular function: nucleosomal DNA binding; chromatin binding; thyroid hormone receptor binding

## References
PMID 14574404, PMID 14702039, PMID 15489334, PMID 18669648, PMID 17081983, PMID 19413330, PMID 17974005, PMID 7776974, PMID 20068231, PMID 23186163, PMID 21269460, PMID 21406692, PMID 12033773, PMID 11356838